receptor transporter
Organism: Homo sapiens
Source: HGNC, functional category of intercellular communication
Parent category: receptor regulator

Members (5):
- RTP1, RTP2, RTP3, RTP4, RTP5